A drug group

Name of this drug group: Agatolimod
KEGG drug group DG01428

[Members]
* D08841  Agatolimod (USAN)
* D08842  Agatolimod sodium (USAN)
